Lipid Metabolism (Phospholipid metabolism) in an organism that the file does not name
Subsystem of OptFlux repository model iCY1106, a genome-scale metabolic model of an organism that the file does not name. It holds 1 reaction.

- ammonium hydroxide + phosphatidate => H2O + phosphatidylamine in the cytoplasm. Spontaneous conversion_from aory, no gene assigned.